Pathway figure: A proposed biosynthetic pathway to cephabacins
Paper: Bioactive natural products from Lysobacter. Yunxuan Xie, et al. Nat Prod Rep. ;29(11):1277-1287. PMC3468324, F7

Caption: A proposed biosynthetic pathway to cephabacins. A, adenylation domain; ACP, acyl carrier protein; AT, acyltransferase domain; C, condensation domain; KR, ketoreductase domain; KS, ketosynthase domain; PCP, peptidyl carrier protein; TE, thioesterase domain.
